# urea carboxylase / allophanate hydrolase (DUR1,2, DUR80, UniProt P32528)

Organism: Saccharomyces cerevisiae S288C

## Reactions catalysed
Carbonic acid + Urea + Adenosine triphosphate <=> Phosphate + Adenosine diphosphate + Urea-1-carboxylic acid + Hydrogen Ion
Hydrogen Ion + Urea-1-carboxylic acid + Water => Carbon dioxide + Ammonium